Target: AKIP1
Organism: Homo sapiens
Identifier: Q9NQ31
Protein name: A-kinase-interacting protein 1

Regulation collected from pathway and interaction resources:
1. PRKACA (cAMP-dependent protein kinase catalytic subunit alpha) acts on AKIP1 [HPRD, Lit-BM-17, PhosphoPoint, SPIKE; PMID 15630084, 17145710]
2. AR (Androgen receptor) regulates transcription of AKIP1 [HTRIdb; PMID 20610535]

Intercellular roles and location: intracellular